# hypothetical protein (PA0812)

Organism: Pseudomonas aeruginosa PAO1
Location: Cytoplasmic
General function: L-lysine catabolic process to acetate
Specific function: catalytic activity, transferase activity